Organism: Homo sapiens
Source: OmniPath curated transcription factor targets

Targets, with the resources that list them (709):
- MOCS3 (molybdenum cofactor synthesis 3): ENCODE-proximal
- IL7: ENCODE-distal
- MED22 (mediator complex subunit 22): ENCODE-proximal
- TPRN (taperin): ENCODE-proximal
- SPTSSA: ENCODE-proximal
- PMF1: ENCODE-proximal
- RNF149: ENCODE-proximal
- NSUN4: ENCODE-proximal
- APMAP: ENCODE-proximal
- TNPO3: ENCODE-proximal
- ZNF425: ENCODE-proximal
- ATP5MF: ENCODE-proximal
- AMD1: ENCODE-proximal
- SLC30A6: ENCODE-proximal
- CLIC1: ENCODE-proximal
- IRF2: ENCODE-distal
- ZWILCH: ENCODE-proximal
- TM4SF5: ENCODE-distal
- UQCRH (ubiquinol-cytochrome c reductase hinge protein): ENCODE-proximal
- CD44: ENCODE-distal
- POLR2A: ENCODE-proximal
- IPO11: ENCODE-distal
- GADD45B: ENCODE-proximal
- MTERF4: ENCODE-proximal
- SUB1: ENCODE-proximal
- MSC: ENCODE-distal
- EIF5 (eukaryotic translation initiation factor 5): ENCODE-proximal
- RPL15: ENCODE-proximal
- RPL31: ENCODE-proximal
- YWHAG: ENCODE-proximal
- STRIP2: ENCODE-proximal
- TIPARP: ENCODE-proximal
- MCL1: ENCODE-proximal
- HAUS8: ENCODE-proximal
- BRIX1: ENCODE-proximal
- HSPD1: ENCODE-proximal
- H2AZ1: ENCODE-proximal
- NOL7: ENCODE-proximal
- INTS5: ENCODE-proximal
- PDIA3 (protein disulfide isomerase family A member 3): ENCODE-proximal
- STAP1: ENCODE-distal
- ZNF175: ENCODE-distal
- MYL2: ENCODE-distal
- NKD1: ENCODE-proximal
- CADM1: ENCODE-proximal
- RPS9: ENCODE-proximal
- H2BC17: ENCODE-proximal
- MGAT1: ENCODE-distal
- POR: ENCODE-proximal
- TRMT2A: ENCODE-proximal
- SLC4A8: ENCODE-distal
- RO60: ENCODE-proximal
- MFSD11: ENCODE-proximal
- RPL10: ENCODE-proximal
- MOB4: ENCODE-proximal
- SAR1B: ENCODE-proximal
- PPM1K: ENCODE-distal
- ID2: ENCODE-proximal
- CLEC17A: ENCODE-distal
- ID1: ENCODE-proximal
- TAF15: ENCODE-proximal
- GPX4: ENCODE-proximal
- SEC22B: ENCODE-proximal
- ERI2: ENCODE-proximal
- DCAKD: ENCODE-proximal
- SLC9A1: ENCODE-proximal
- RPL35 (ribosomal protein L35): ENCODE-proximal
- LUC7L2: ENCODE-proximal
- RPS15: ENCODE-proximal
- TSPOAP1: ENCODE-proximal
- SRSF5: ENCODE-proximal
- PMAIP1: ENCODE-proximal
- HAAO: ENCODE-proximal
- PRDX1: ENCODE-proximal
- METTL9: ENCODE-proximal
- RPL8: ENCODE-proximal
- SMG1: ENCODE-proximal
- NPM1: ENCODE-proximal
- PIM3: ENCODE-proximal
- DOHH: ENCODE-proximal
- BKGD: ENCODE-proximal
- DDX50: ENCODE-proximal
- ZKSCAN1: ENCODE-proximal
- TRIM50: ENCODE-distal
- PNRC2: ENCODE-proximal
- BCL2L11: ENCODE-proximal
- ANP32E (acidic nuclear phosphoprotein 32 family member E): ENCODE-proximal
- H2AC7: ENCODE-proximal
- ABHD17B: ENCODE-proximal
- APOH: ENCODE-distal
- DDX39B: ENCODE-proximal
- HCFC1: ENCODE-distal
- POFUT1: ENCODE-proximal
- SRSF3: ENCODE-proximal
- TMEM233: ENCODE-distal
- ASGR1 (asialoglycoprotein receptor 1): ENCODE-distal
- TRIM24: ENCODE-proximal
- NKIRAS1: ENCODE-proximal
- RAB36: ENCODE-proximal
- DCN: ENCODE-distal
- CEACAM1: ENCODE-distal
- HLA-DMB: ENCODE-distal
- CXCL16: ENCODE-distal
- NARF: ENCODE-proximal
- SLC71A1: ENCODE-proximal
- OGA: ENCODE-proximal
- HIRA: ENCODE-proximal
- TXNRD2: ENCODE-proximal
- ZNF800 (zinc finger protein 800): ENCODE-proximal
- ATXN7L2: ENCODE-proximal
- CALM1: ENCODE-proximal
- MYO3B: ENCODE-distal
- RPL5: ENCODE-proximal
- RPL4: ENCODE-proximal
- NOP56: ENCODE-proximal
- NIP7: ENCODE-proximal
- TXNDC11: ENCODE-proximal
- RPL37A (ribosomal protein L37a): ENCODE-proximal
- TMEM209: ENCODE-proximal
- SLC7A5P2: ENCODE-proximal
- HOXD1: ENCODE-distal
- MTRNR2L1: ENCODE-proximal
- EIF4G2: ENCODE-proximal
- RPS15A: ENCODE-proximal
- SLC39A4: ENCODE-proximal
- H4C9: ENCODE-proximal
- TTC19: ENCODE-proximal
- EIF3A: ENCODE-proximal
- TUBA1C: ENCODE-proximal
- ZC3H6: ENCODE-proximal
- MMADHC (metabolism of cobalamin associated D): ENCODE-proximal
- CEP68: ENCODE-proximal
- RETSAT: ENCODE-proximal
- EIF1: ENCODE-proximal
- RPS11: ENCODE-proximal
- RBM25: ENCODE-proximal
- TPD52L2: ENCODE-proximal
- ZFAND5: ENCODE-proximal
- RBM39: ENCODE-proximal
- EBI3: ENCODE-distal
- FARP2: ENCODE-proximal
- KANSL2: ENCODE-proximal
- DANCR: ENCODE-proximal
- HLA-DPA1: ENCODE-distal, ENCODE-proximal
- GLTPD2: ENCODE-distal
- ACSL3 (acyl-CoA synthetase long chain family member 3): ENCODE-proximal
- RPS10 (ribosomal protein S10): ENCODE-proximal
- NRDC: ENCODE-proximal
- RACK1 (receptor for activated C kinase 1): ENCODE-proximal
- CD59: ENCODE-distal
- ADAT2: ENCODE-proximal
- HLA-DQA2 (major histocompatibility complex, class II, DQ alpha 2): ENCODE-distal
- APLP2: ENCODE-proximal
- GPT2: ENCODE-proximal
- ARID1A: ENCODE-proximal
- CCT5: ENCODE-proximal
- CES1: ENCODE-distal
- RBP4: ENCODE-distal
- GPR37: ENCODE-distal
- PCIF1: ENCODE-proximal
- ERMARD: ENCODE-proximal
- PIGL (phosphatidylinositol glycan anchor biosynthesis class L): ENCODE-proximal
- ARFGEF2: ENCODE-proximal
- BIRC6: ENCODE-proximal
- DDX5: ENCODE-proximal
- MYEOV: ENCODE-distal
- RPSA: ENCODE-proximal
- SACK1D: ENCODE-proximal
- WTAP: ENCODE-proximal
- CAPN2: ENCODE-distal
- CHD2: ENCODE-proximal
- COQ9 (coenzyme Q9): ENCODE-proximal
- MAGEA12: ENCODE-distal
- NOP53: ENCODE-distal
- PTMA: ENCODE-proximal
- ELN: ENCODE-distal
- RPS2: ENCODE-proximal
- FXYD1: ENCODE-distal
- B2M: ENCODE-proximal
- RPS24: ENCODE-proximal
- ZNF398: ENCODE-proximal
- HLA-DMA (major histocompatibility complex, class II, DM alpha): ENCODE-distal
- RTL10: ENCODE-proximal
- NCOA5: ENCODE-proximal
- TRA2A: ENCODE-proximal
- TXNRD1 (thioredoxin reductase 1): ENCODE-distal
- SNRPG: ENCODE-proximal
- PSMB9: ENCODE-distal
- RPL7: ENCODE-proximal
- MRPL20: ENCODE-proximal
- MYL11: ENCODE-distal
- CASP14 (caspase 14): ENCODE-distal
- CCDC116: ENCODE-proximal
- IER5L: ENCODE-proximal
- MVD: ENCODE-proximal
- CCT4: ENCODE-proximal
- TRIB1: ENCODE-proximal
- EIF4A3: ENCODE-proximal
- HPN: ENCODE-distal
- MAGEA3: ENCODE-distal
- DDX1: ENCODE-proximal
- PNN: ENCODE-proximal
- ATP5F1B: ENCODE-proximal
- IL1RN: ENCODE-distal
- UBE2D3: ENCODE-proximal
- ITGAL: ENCODE-distal
- RPL11: ENCODE-proximal
- ST7L: ENCODE-proximal
- KNTC1: ENCODE-proximal
- HNRNPA0: ENCODE-proximal
- DMTF1: ENCODE-proximal
- RRBP1: ENCODE-proximal
- AZIN1: ENCODE-proximal
- ZNF280A: ENCODE-proximal
- TMBIM6: ENCODE-proximal
- ZCCHC7: ENCODE-distal
- WDR4: ENCODE-proximal
- ERN1: ENCODE-proximal
- PPP1CB: ENCODE-proximal
- MDC1: ENCODE-proximal
- MAGEC2 (MAGE family member C2): ENCODE-distal
- TRAPPC6B: ENCODE-proximal
- UBE2S (ubiquitin conjugating enzyme E2 S): ENCODE-proximal
- E2F3: ENCODE-proximal
- RPL10A (ribosomal protein L10a): ENCODE-proximal
- IER5: ENCODE-proximal
- DPEP1: ENCODE-distal
- C2CD4B: ENCODE-distal
- LRP6: ENCODE-proximal
- CDH11: ENCODE-distal
- TAF6: ENCODE-proximal
- RPL35A: ENCODE-proximal
- OGT: ENCODE-proximal
- FASN: ENCODE-proximal
- RBM34: ENCODE-proximal
- SNRNP27: ENCODE-proximal
- COG4: ENCODE-proximal
- METTL25: ENCODE-proximal
- UCKL1: ENCODE-proximal
- HSPA5: CollecTRI, ENCODE-proximal, ExTRI; PMID 21221131
- FTCD: ENCODE-distal
- SMDT1: ENCODE-proximal
- SPG7: ENCODE-proximal
- PSMA7: ENCODE-proximal
- IQCH: ENCODE-proximal
- ZMYND8: ENCODE-distal
- COG8: ENCODE-proximal
- ZBTB4: ENCODE-proximal
- LAT: ENCODE-distal
- CCL14 (C-C motif chemokine ligand 14): ENCODE-distal
- H2AC12: ENCODE-proximal
- GABPB1: ENCODE-proximal
- PPIL2: ENCODE-proximal
- EIF3D: ENCODE-proximal
- NUFIP2: ENCODE-proximal
- CNNM3: ENCODE-proximal
- FUT6: ENCODE-distal
- TAF1D (TATA-box binding protein associated factor, RNA polymerase I subunit D): ENCODE-proximal
- RPS27 (ribosomal protein S27): ENCODE-proximal
- ERRFI1: ENCODE-proximal
- UBE2L3: ENCODE-proximal
- MRPS18B: ENCODE-proximal
- NABP1: ENCODE-proximal
- DOK7: ENCODE-distal
- CIAPIN1: ENCODE-proximal
- ERBB3: ENCODE-distal
- COMT: ENCODE-proximal
- PSME4: ENCODE-distal
- PEX3: ENCODE-proximal
- MLH1: ENCODE-distal
- CSAG1: ENCODE-distal
- ZNF595: ENCODE-proximal
- MRGPRF: ENCODE-distal
- NET1: ENCODE-proximal
- RAD1: ENCODE-proximal
- PKM: ENCODE-proximal
- NACA (nascent polypeptide associated complex subunit alpha): ENCODE-proximal
- TKFC: ENCODE-distal
- ZNF93: ENCODE-proximal
- ZNF826P: ENCODE-proximal
- SNX17: ENCODE-proximal
- CCDC59: ENCODE-proximal
- EPB41L2 (erythrocyte membrane protein band 4.1 like 2): ENCODE-distal
- TKTL1: ENCODE-distal
- WASL: ENCODE-proximal
- NDUFA7: ENCODE-proximal
- SPHK2 (sphingosine kinase 2): ENCODE-proximal
- GNGT2: ENCODE-distal
- PLCD1 (phospholipase C delta 1): ENCODE-distal
- DDI2: ENCODE-proximal
- PDE5A: ENCODE-distal
- HNRNPK: ENCODE-proximal
- MPDU1: ENCODE-proximal
- STK17B: ENCODE-proximal
- SNHG12: ENCODE-proximal
- EMC9: ENCODE-proximal
- RPL23A: ENCODE-proximal
- RPS4X: ENCODE-proximal
- CTH (cystathionine gamma-lyase): ENCODE-proximal
- RPL13A: ENCODE-proximal
- CKS2: ENCODE-proximal
- RPS12: ENCODE-proximal
- NDUFAF1: ENCODE-proximal
- CPN2 (carboxypeptidase N subunit 2): ENCODE-distal
- BCLAF1: ENCODE-proximal
- PCNA: ENCODE-proximal
- CAPS (calcyphosine): ENCODE-distal
- SETD5 (SET domain containing 5): ENCODE-proximal
- COX7B: ENCODE-proximal
- ATAD2: ENCODE-proximal
- SULT1A2: ENCODE-distal
- H3-3B: ENCODE-proximal
- ACP2 (acid phosphatase 2, lysosomal): ENCODE-proximal
- HMGB2 (high mobility group box 2): ENCODE-proximal
- LIAS: ENCODE-proximal
- RPL3: ENCODE-proximal
- THAP7: ENCODE-proximal
- MAT2A: ENCODE-proximal
- FNBP4: ENCODE-proximal
- XPO5: ENCODE-proximal
- METAP2: ENCODE-proximal
- TAF12: ENCODE-proximal
- SEPTIN10 (septin 10): ENCODE-proximal
- PCK2: ENCODE-proximal
- RPL36: ENCODE-proximal
- PRMT5: ENCODE-proximal
- TBP: CollecTRI, ExTRI, TRRUST; PMID 11316804, 15808844, 16858867, 9699517
- H2AX: ENCODE-proximal
- UTP11 (UTP11 small subunit processome component): ENCODE-proximal
- CXCR3: ENCODE-distal
- MRPS10 (mitochondrial ribosomal protein S10): ENCODE-proximal
- TBX3: ENCODE-proximal
- SEC31A: ENCODE-proximal
- ADIRF: ENCODE-distal
- EEF1G: ENCODE-proximal
- CITED2: ENCODE-proximal
- ASCL1: ENCODE-distal
- RPS6: ENCODE-proximal
- MAP1LC3B: ENCODE-proximal
- ALG3 (ALG3 alpha-1,3- mannosyltransferase): ENCODE-proximal
- H2AC20 (H2A clustered histone 20): ENCODE-proximal
- USP20: ENCODE-distal
- ATF3: ENCODE-proximal
- AP1G1: ENCODE-proximal
- VPS52: ENCODE-proximal
- SCN8A: ENCODE-distal
- SGCA: ENCODE-distal
- ABCB6: ENCODE-proximal
- RPL28 (ribosomal protein L28): ENCODE-proximal
- HLA-DQA1: ENCODE-distal
- RPL41: ENCODE-proximal
- TYW5: ENCODE-proximal
- HLA-DQB1: ENCODE-distal
- MRPL32: ENCODE-proximal
- HNRNPA1: ENCODE-proximal
- TP53: CollecTRI, ENCODE-proximal, GOA; PMID 24289924
- NELFA: ENCODE-proximal
- AGPAT4: ENCODE-proximal
- GTF2B: ENCODE-proximal
- PSMD5: ENCODE-proximal
- SHD: ENCODE-distal
- HLA-DRB1: ENCODE-distal, ENCODE-proximal
- PLAGL2: ENCODE-proximal
- CNPY4: ENCODE-proximal
- H2AC17: ENCODE-proximal
- WARS2 (tryptophanyl tRNA synthetase 2, mitochondrial): ENCODE-proximal
- EIF2B4: ENCODE-proximal
- RPL9P8: ENCODE-proximal
- BTG1: ENCODE-proximal
- SNRPB (small nuclear ribonucleoprotein polypeptides B and B1): ENCODE-proximal
- EEF1A1: ENCODE-proximal
- MAN1A1: ENCODE-proximal
- UBL7: ENCODE-proximal
- RPL12: ENCODE-proximal
- ARMC6: ENCODE-distal
- CRKL: ENCODE-proximal
- TRIM25: ENCODE-proximal
- GGA2: ENCODE-proximal
- SOWAHC: ENCODE-proximal
- GNAS: ENCODE-proximal
- WDR70: ENCODE-proximal
- PEBP1: ENCODE-proximal
- POLR2J3: ENCODE-distal
- AR: CollecTRI, ExTRI, TRRUST; PMID 20181722
- GNB1L: ENCODE-proximal
- MTRNR2L2: ENCODE-proximal
- UCHL5: ENCODE-proximal
- SLC13A3: ENCODE-distal
- TMEM267: ENCODE-proximal
- PCF11: ENCODE-proximal
- GPR18: ENCODE-distal
- RANBP1: ENCODE-proximal
- BCR: ENCODE-proximal
- ZNF460: ENCODE-distal
- NFKBIA: ENCODE-proximal
- MED18: ENCODE-proximal
- CAPG: ENCODE-distal
- SRC: CollecTRI, TRRUST; PMID 14993269
- HBS1L: ENCODE-proximal
- PDE4DIP: ENCODE-proximal
- EEF2 (eukaryotic translation elongation factor 2): ENCODE-proximal
- SNX5: ENCODE-proximal
- HLA-DPB1 (major histocompatibility complex, class II, DP beta 1): ENCODE-distal
- TIMM22: ENCODE-proximal
- PRAME (PRAME nuclear receptor transcriptional regulator): ENCODE-proximal
- NSRP1: ENCODE-proximal
- RPL18 (ribosomal protein L18): ENCODE-proximal
- RPL26: ENCODE-proximal
- COPS4 (COP9 signalosome subunit 4): ENCODE-proximal
- SLTM: ENCODE-proximal
- H2BC12: ENCODE-proximal
- RPS5: ENCODE-proximal
- DCAF6: ENCODE-proximal
- BMS1: ENCODE-proximal
- HSPA1B: ENCODE-proximal
- TOB2: ENCODE-proximal
- COL6A1: ENCODE-distal
- HSF1: ENCODE-proximal
- CDKN1A: CollecTRI, ExTRI, GOA, TRRUST; PMID 14993269, 17996705, 24289924
- HDLBP: ENCODE-proximal
- TBCCD1 (TBCC domain containing 1): ENCODE-proximal
- JMJD1C: ENCODE-proximal
- DTD2: ENCODE-proximal
- TSC1: ENCODE-proximal
- NUP54: ENCODE-proximal
- ARRDC3: ENCODE-proximal
- RPL6: ENCODE-proximal
- CALM2: ENCODE-proximal
- HNRNPH3: ENCODE-proximal
- SOAT2 (sterol O-acyltransferase 2): ENCODE-distal
- NSL1: ENCODE-proximal
- CTNNB1: ENCODE-proximal
- PARD6B: ENCODE-proximal
- UBAC1: ENCODE-distal
- SRL: ENCODE-distal
- ETV5: ENCODE-proximal
- LRSAM1 (leucine rich repeat and sterile alpha motif containing 1): ENCODE-proximal
- RPL17: ENCODE-proximal
- KHDRBS3: ENCODE-proximal
- DDX6: ENCODE-proximal
- GTF3C3: ENCODE-proximal
- ZNF587: ENCODE-distal
- RPL7A: ENCODE-proximal
- PRRC2A: ENCODE-proximal
- LRPPRC (leucine rich pentatricopeptide repeat containing): ENCODE-distal
- KMT2E: ENCODE-proximal
- CCNL1: ENCODE-proximal
- RPS18: ENCODE-proximal
- MRPL39: ENCODE-proximal
- RPS8: ENCODE-proximal
- ASPSCR1: ENCODE-distal
- XPO1: ENCODE-proximal
- HNRNPH1: ENCODE-proximal
- FAM53C: ENCODE-proximal
- DPM1 (dolichyl-phosphate mannosyltransferase subunit 1, catalytic): ENCODE-proximal
- GADD45A: ENCODE-proximal
- ICAM4: ENCODE-distal
- CLTC: ENCODE-proximal
- ZNF805: ENCODE-distal
- TOP3B (DNA topoisomerase III beta): ENCODE-proximal
- SCAND1: ENCODE-proximal
- FAM117A: ENCODE-distal
- ICAM5 (intercellular adhesion molecule 5): ENCODE-distal
- XBP1 (X-box binding protein 1): ENCODE-proximal
- SINHCAF: ENCODE-proximal
- CSDE1: ENCODE-proximal
- ENO1: ENCODE-proximal
- MX1: ENCODE-proximal
- RPLP1: ENCODE-proximal
- ZNF622: ENCODE-proximal
- IL21R: ENCODE-distal
- CCT7: ENCODE-proximal
- FAM78A: ENCODE-proximal
- H3C3: ENCODE-proximal
- LYZ: ENCODE-distal
- MRPL12: ENCODE-proximal
- MAP2K3: ENCODE-proximal
- CCDC137: ENCODE-proximal
- AKR1C1: ENCODE-distal
- JUNB: ENCODE-proximal
- TATDN3: ENCODE-distal, ENCODE-proximal
- HEPACAM (hepatic and glial cell adhesion molecule): ENCODE-distal
- WDR74: ENCODE-proximal
- AKR1C3: ENCODE-distal
- HECTD1 (HECT domain E3 ubiquitin protein ligase 1): ENCODE-proximal
- HMGB1: ENCODE-proximal
- SF3B3 (splicing factor 3b subunit 3): ENCODE-proximal
- STRN3: ENCODE-proximal
- ALG1: ENCODE-proximal
- ZNF253: ENCODE-proximal
- PTEN: ENCODE-proximal
- NXF3: ENCODE-distal
- SOCS1: ENCODE-proximal
- C3: ENCODE-distal
- NR1H3: ENCODE-proximal
- PRODH2: ENCODE-distal
- POLH: ENCODE-proximal
- TM4SF1: ENCODE-proximal
- MTF2: ENCODE-proximal
- RAD23B: ENCODE-proximal
- TMEM69: ENCODE-proximal
- MCU: ENCODE-proximal
- SCFD1: ENCODE-proximal
- MAVS: ENCODE-proximal
- HAPSTR1: ENCODE-proximal
- H2BC21: ENCODE-proximal
- DDIT4 (DNA damage inducible transcript 4): ENCODE-proximal
- ZSWIM6: ENCODE-proximal
- HLA-DRA: ENCODE-distal, ENCODE-proximal
- STX16: ENCODE-proximal
- ADM: ENCODE-proximal
- ACTR5: ENCODE-proximal
- NHERF1: ENCODE-proximal
- SULT1A1: ENCODE-distal
- UBAP2: ENCODE-proximal
- CKM: ENCODE-distal
- LRRC70: ENCODE-distal
- SULT2A1: ENCODE-distal
- AJUBA: ENCODE-proximal
- FABP3: ENCODE-distal
- H2BC11: ENCODE-proximal
- HVCN1: ENCODE-distal
- ECD: ENCODE-distal
- RPS7: ENCODE-proximal
- STX5: ENCODE-proximal
- BRCA1: ENCODE-distal
- CRLS1: ENCODE-proximal
- FBXO28: ENCODE-proximal
- FJX1: ENCODE-distal
- PCMT1: ENCODE-proximal
- WDR43 (WD repeat domain 43): ENCODE-proximal
- DCAF8: ENCODE-proximal
- ETFB: ENCODE-distal
- SLC7A9: ENCODE-proximal
- NXF1: ENCODE-proximal
- ST8SIA2: ENCODE-distal
- CHKA: ENCODE-proximal
- H2BC5: ENCODE-proximal
- PPP1R10 (protein phosphatase 1 regulatory subunit 10): ENCODE-proximal
- SS18L1: ENCODE-proximal
- SDF2L1: ENCODE-proximal
- CTAG2: ENCODE-distal
- ZNF143: ENCODE-proximal
- AMOTL2: ENCODE-proximal
- RPL13: ENCODE-proximal
- LRRC41: ENCODE-proximal
- ITGB1BP1: ENCODE-distal
- CHCHD7: ENCODE-proximal
- CD7: ENCODE-distal
- TRAPPC2L: ENCODE-proximal
- OAZ1: ENCODE-proximal
- ETFA: ENCODE-proximal
- TRIM73: ENCODE-distal
- B3GNT2 (UDP-GlcNAc:betaGal beta-1,3-N-acetylglucosaminyltransferase 2): ENCODE-proximal
- BRD2: ENCODE-proximal
- MED15: ENCODE-proximal
- SARAF: ENCODE-proximal
- GP1BB: ENCODE-proximal
- PRR16: ENCODE-distal
- TAF5: ENCODE-proximal
- RPL37: ENCODE-proximal
- DNAJC9: ENCODE-proximal
- STAT1: ENCODE-proximal
- MRPL40: ENCODE-proximal
- SRSF2: ENCODE-proximal
- CBX5: ENCODE-proximal
- SOD2: ENCODE-proximal
- FBXO31: ENCODE-proximal
- RINT1: ENCODE-proximal
- RPLP0: ENCODE-proximal
- RPL23: ENCODE-proximal
- ATRAID: ENCODE-proximal
- PIGZ: ENCODE-distal
- H2BC15: ENCODE-proximal
- RMI1 (RecQ mediated genome instability 1): ENCODE-proximal
- CCDC88A (coiled-coil and HOOK domain protein 88A): ENCODE-proximal
- ECE1 (endothelin converting enzyme 1): ENCODE-distal
- CARD8: ENCODE-proximal
- QRICH1 (glutamine rich 1): ENCODE-proximal
- SRSF6: ENCODE-proximal
- ANKRD30BL: ENCODE-proximal
- OPTN: ENCODE-distal
- CD74: ENCODE-proximal
- RAB3IL1: ENCODE-distal
- GPR132: ENCODE-distal
- BCL2L13: ENCODE-proximal
- LUZP1: ENCODE-proximal
- TFAP2A: ENCODE-proximal
- HSP90AB1: ENCODE-proximal
- MAN1C1: ENCODE-distal
- SEC23A: ENCODE-proximal
- FUS: ENCODE-proximal
- GPANK1 (G-patch domain and ankyrin repeats 1): ENCODE-proximal
- TBC1D16: ENCODE-distal
- NR0B2: ENCODE-distal
- HSPA4: ENCODE-proximal
- SLC4A1: ENCODE-distal
- NOCT: ENCODE-proximal
- CA5A: ENCODE-distal
- MAPK1 (mitogen-activated protein kinase 1): ENCODE-proximal
- KAT6A: ENCODE-proximal
- SEPTIN7: ENCODE-proximal
- MTRNR2L8: ENCODE-proximal
- RPS16: ENCODE-proximal
- CYCS: ENCODE-proximal
- NMT1 (N-myristoyltransferase 1): ENCODE-proximal
- RSRC2 (arginine and serine rich coiled-coil 2): ENCODE-proximal
- ZC3HC1: ENCODE-proximal
- YWHAE: ENCODE-proximal
- PBLD: ENCODE-proximal
- AAGAB: ENCODE-proximal
- CD19: ENCODE-distal
- LRIG2: CollecTRI, TRRUST; PMID 22721266
- CAPZA1: ENCODE-proximal
- MACO1: ENCODE-proximal
- LRG1: ENCODE-distal
- RNASET2: ENCODE-proximal
- AFF1 (ALF transcription elongation factor 1): ENCODE-proximal
- SELENOT: ENCODE-proximal
- TRA2B: ENCODE-proximal
- ATPSCKMT: ENCODE-proximal
- GPX2: ENCODE-distal
- YDJC: ENCODE-proximal
- MRPL1: ENCODE-proximal
- SLC3A2: ENCODE-proximal
- MRPL58: ENCODE-proximal
- RPL18A: ENCODE-proximal
- MTCH1 (mitochondrial carrier 1): ENCODE-proximal
- DNAJA3 (DnaJ heat shock protein family (Hsp40) member A3): ENCODE-proximal
- TOPORS: ENCODE-proximal
- DHCR24: ENCODE-proximal
- HAMP: ENCODE-distal
- FADS3: ENCODE-distal
- SULT1A4: ENCODE-distal
- GMDS: ENCODE-proximal
- RPS3A: ENCODE-proximal
- RPL7L1: ENCODE-proximal
- KLF5: ENCODE-proximal
- DGCR8: ENCODE-proximal
- ITPR1: ENCODE-proximal
- RPL24: ENCODE-proximal
- HNRNPU: ENCODE-proximal
- COL1A1 (collagen type I alpha 1 chain): ENCODE-distal
- MYLIP: ENCODE-proximal
- SRSF7: ENCODE-proximal
- MRPL48: ENCODE-proximal
- TSC22D1: ENCODE-proximal
- LMNA: ENCODE-proximal
- RPS28: ENCODE-proximal
- RPL29: ENCODE-proximal
- RPL38 (ribosomal protein L38): ENCODE-proximal
- WRAP53 (WD repeat containing antisense to TP53): ENCODE-proximal
- CCDC43: ENCODE-proximal
- HSPE1: ENCODE-proximal
- ARL6IP1: ENCODE-proximal
- CCNC: ENCODE-proximal
- GPR183: ENCODE-distal
- HS3ST3B1: ENCODE-proximal
- RPS3: ENCODE-proximal
- PHF19: ENCODE-proximal
- PDE4D: ENCODE-distal
- THBS1: ENCODE-proximal
- SLC38A2 (solute carrier family 38 member 2): ENCODE-proximal
- COL4A2: ENCODE-distal
- GPKOW: ENCODE-proximal
- ELMOD3 (ELMO domain containing 3): ENCODE-proximal
- ARL4A: ENCODE-proximal
- DYNC1H1: ENCODE-distal
- NUCLEOLIN: ENCODE-proximal
- SEPTIN2: ENCODE-proximal
- NOTUM: ENCODE-distal
- MPC1: ENCODE-proximal
- GTF2H2 (general transcription factor IIH subunit 2): ENCODE-distal
- NUP214: ENCODE-proximal
- HNRNPA2B1: ENCODE-proximal
- TUBB: ENCODE-proximal
- STAT5A: ENCODE-distal
- CHDH (choline dehydrogenase): ENCODE-proximal
- ZNF207: ENCODE-proximal
- SLC16A3: ENCODE-proximal
- NOM1: ENCODE-proximal
- OXLD1: ENCODE-proximal
- HNRNPC: ENCODE-proximal
- DLK1: ENCODE-distal
- LSR: ENCODE-distal
- PPIA: ENCODE-proximal
- PSMA2: ENCODE-proximal
- TOR1AIP1 (torsin 1A interacting protein 1): ENCODE-proximal
- ZSWIM7: ENCODE-proximal
- RALY: ENCODE-proximal
- TMA16: ENCODE-proximal
- NGFR: ENCODE-distal
- FUT5: ENCODE-distal
- TMEM131 (transmembrane protein 131): ENCODE-proximal
- UBXN11 (UBX domain protein 11): ENCODE-distal
- ZNF718: ENCODE-proximal
- PPP1R8: ENCODE-proximal
- SLC39A5: ENCODE-distal
- CSNK2B (casein kinase 2 beta): ENCODE-proximal
- ATF4: ENCODE-proximal
- MAGEA2B: ENCODE-distal
- EIF4A2: ENCODE-proximal
- IL2RG: ENCODE-distal
- FGL1: ENCODE-distal
- MATR3: ENCODE-proximal
- FRMD6: ENCODE-distal
- RASAL3: ENCODE-distal
- UCHL1: ENCODE-proximal
- HSH2D: ENCODE-distal

Transcription factor: TAF1 (TATA-box binding protein associated factor 1)
